A biochemical reaction

Equation
7beta-Hydroxytaxusin + [Reduced NADPH---hemoprotein reductase] + Oxygen <=> 2alpha,7beta-Dihydroxytaxusin + [Oxidized NADPH---hemoprotein reductase] + H2O

Compounds
- H2O (C00001, H2O)
- Oxygen (C00007, O2)
- [Reduced NADPH---hemoprotein reductase] (C03024)
- [Oxidized NADPH---hemoprotein reductase] (C03161)
- 7beta-Hydroxytaxusin (C20153, C28H40O9)
- 2alpha,7beta-Dihydroxytaxusin (C22521, C28H40O10)

Name of this reaction: 7beta-hydroxytaxusin,[reduced NADPH---hemoprotein reductase]:oxygen 2-oxidoreductase
KEGG reaction R13020

Enzymes
- taxoid 2alpha-hydroxylase (EC 1.14.14.183)

Cross-references
- RHEA: 71410
